STRING interaction for proteins studied to find relevant networks in RCC
Relevant Networks involving the p53 Signalling Pathway in Renal Cell Carcinoma. V. Medina Villaamil, et al. Int J Biomed Sci. 2011 Dec;7(4):273-282. PMC3614848, Figure 2

STRING interaction for proteins studied to find relevant networks in RCC. The score interaction is summarized in Table .

Candidate Homo sapiens genes, from OCR of the figure and alias matching: SLC2A4, SLC2A1, CA9, KDR, HIF1A, VHL, VEGFA, SLC2A3, MDM2, BCL2, BAX, SLC2A2, SLC2A5, BIRC5
